SEMA7A (semaphorin 7A, GPI membrane anchor (John Milton Hagen blood group))
Signalling relations curated in SPIKE. Organism: Homo sapiens.

Interacts with: GRB2 [PMID 17474147]; SLK [PMID 17474147]; FYN [PMID 17474147]; NCK1 [PMID 17474147]; MTTP [PMID 17474147]; ABL1 [PMID 17474147]